EC 2.3.3.20: acyl-CoA:acyl-CoA alkyltransferase (BRENDA)
Synonyms: oleA
MetaCyc pathways: cis-alkene biosynthesis; hentriaconta-3,6,9,12,15,19,22,25,28-nonaene biosynthesis

Protein in Xanthomonas campestris: studied in [Frias 2011]
Substrates and products in Xanthomonas campestris: decanoyl-CoA + H2O -> ? (42% activity compared to palmitoyl-CoA) [Frias 2011]; lauroyl-CoA + H2O -> ? (79% activity compared to palmitoyl-CoA) [Frias 2011]; no activity with acetyl-CoA [Frias 2011]; myristoyl-CoA + H2O -> 2-myristoylmyristic acid + myristic acid + 14-heptacosanone + CoA (97% activity compared to palmitoyl-CoA) [Frias 2011]; octanoyl-CoA + H2O -> ? (12% activity compared to palmitoyl-CoA) [Frias 2011]; palmitoleoyl-CoA + H2O -> ? (57% activity compared to palmitoyl-CoA) [Frias 2011]; palmitoyl-CoA + H2O -> ? (100% activity) [Frias 2011]; stearoyl-CoA + H2O -> ? (29% activity compared to palmitoyl-CoA) [Frias 2011]
Subunits in Xanthomonas campestris: homodimer (2 * 36629, calculated from amino acid sequence) [Frias 2011]; homodimer (2 * 40000, His-tagged enzyme, SDS-PAGE) [Frias 2011]
Molecular weight in Xanthomonas campestris: 62000 Da (gel filtration) [Frias 2011]
pI in Xanthomonas campestris: 5.6 (calculated from amino acid sequence) [Frias 2011]
Cloning in Xanthomonas campestris: expressed in Escherichia coli One Shot BL21(DE3) cells [Frias 2011]
Purification in Xanthomonas campestris: HisTrap column chromatography [Frias 2011]
Names used in Xanthomonas campestris: oleA [Frias 2011]

Protein in Xanthomonas campestris pv. campestris: oleA (Q8PDX2) [Goblirsch 2012, Goblirsch 2016]
Natural substrates and products in Xanthomonas campestris pv. campestris: an acyl-CoA + H2O -> a (2R)-2-alkyl-3-oxoalkanoate + CoA [Goblirsch 2012, Goblirsch 2016]
Substrates and products in Xanthomonas campestris pv. campestris: 2 lauroyl-CoA + H2O -> (2R)-2-decanoyltetradecanoate + 2 CoA [Goblirsch 2016]; 2 myristoyl-CoA + H2O -> (2R)-2-dodecanoylhexadecanoate + 2 CoA [Goblirsch 2016]; an acyl-CoA + H2O -> a (2R)-2-alkyl-3-oxoalkanoate + CoA [Goblirsch 2016]
Inhibitors (-) in Xanthomonas campestris pv. campestris: cerulenin (complete inhibition at 6 mM) [Goblirsch 2012]
Variants in Xanthomonas campestris pv. campestris: C143A the mutant shows less than 0.1% of wild type activity [Goblirsch 2016]; C143S the mutant shows 0.3% of wild type activity [Goblirsch 2016]
Subunits in Xanthomonas campestris pv. campestris: x * 3866, calculated from amino acid sequence [Goblirsch 2016]
Crystal structure in Xanthomonas campestris pv. campestris: hanging drop vapor diffusion method, using 16-21% (w/v) PEG 8000, 70-100 mM potassium phosphate dibasic, and 100 mM sodium citrate pH 4.2 (enzyme only) or 13-18% (w/v) PEG 4000, 80-100 mM manganese chloride, and 100 mM MES 6.0 (enzyme in complex with cerulenin) [Goblirsch 2012]; hanging drop vapor diffusion method, using 15-20% (w/v) PEG 8000, 70-100 mM potassium phosphate dibasic, and 100 mM sodium citrate, pH 4.2 [Goblirsch 2016]
Purification in Xanthomonas campestris pv. campestris: Ni-HisTrap column chromatography [Goblirsch 2016]
Names used in Xanthomonas campestris pv. campestris: oleA [Goblirsch 2012, Goblirsch 2016]

Protein in Xanthomonas campestris ATCC 33913: studied in [Frias 2011]
Substrates and products in Xanthomonas campestris ATCC 33913: decanoyl-CoA + H2O -> ? (42% activity compared to palmitoyl-CoA) [Frias 2011]; lauroyl-CoA + H2O -> ? (79% activity compared to palmitoyl-CoA) [Frias 2011]; no activity with acetyl-CoA [Frias 2011]; myristoyl-CoA + H2O -> 2-myristoylmyristic acid + myristic acid + 14-heptacosanone + CoA (97% activity compared to palmitoyl-CoA) [Frias 2011]; octanoyl-CoA + H2O -> ? (12% activity compared to palmitoyl-CoA) [Frias 2011]

Protein in Stenotrophomonas maltophilia: studied in [Sukovich 2010]
Natural substrates and products in Stenotrophomonas maltophilia: an acyl-CoA + H2O -> a (2R)-2-alkyl-3-oxoalkanoate + CoA [Sukovich 2010]
Function in Stenotrophomonas maltophilia: metabolism (the enzyme is required for long-chain olefin production) [Sukovich 2010]
Cloning in Stenotrophomonas maltophilia: expressed in Shewanella oneidensis strain MR-1 [Sukovich 2010]
Names used in Stenotrophomonas maltophilia: oleA [Sukovich 2010]

Protein in Xanthomonas campestris pv. campestris ATCC 33913: oleA (Q8PDX2) [Goblirsch 2012, Goblirsch 2016]
Natural substrates and products in Xanthomonas campestris pv. campestris ATCC 33913: an acyl-CoA + H2O -> a (2R)-2-alkyl-3-oxoalkanoate + CoA [Goblirsch 2012, Goblirsch 2016]
Substrates and products in Xanthomonas campestris pv. campestris ATCC 33913: 2 lauroyl-CoA + H2O -> (2R)-2-decanoyltetradecanoate + 2 CoA [Goblirsch 2016]; 2 myristoyl-CoA + H2O -> (2R)-2-dodecanoylhexadecanoate + 2 CoA [Goblirsch 2016]; an acyl-CoA + H2O -> a (2R)-2-alkyl-3-oxoalkanoate + CoA [Goblirsch 2016]

Protein in Stenotrophomonas maltophilia R551-3: studied in [Sukovich 2010]
Natural substrates and products in Stenotrophomonas maltophilia R551-3: an acyl-CoA + H2O -> a (2R)-2-alkyl-3-oxoalkanoate + CoA [Sukovich 2010]

References:
[Sukovich 2010] Sukovich, D.J.; Seffernick, J.L.; Richman, J.E.; Hunt, K.A.; Gralnick, J.A.; Wackett, L.P. Structure, function, and insights into the biosynthesis of a head-to-head hydrocarbon in Shewanella oneidensis strain MR-1 (2010), Appl. Environ. Microbiol., 76, 3842-3849 .
[Goblirsch 2012] Goblirsch, B.; Frias, J.; Wackett, L.; Wilmot, C. Crystal structures of Xanthomonas campestris OleA reveal features that promote head-to-head condensation of two long-chain fatty acids (2012), Biochemistry, 51, 4138-4146 .
[Frias 2011] Frias, J.; Richman, J.; Erickson, J.; Wackett, L. Purification and characterization of OleA from Xanthomonas campestris and demonstration of a non-decarboxylative claisen condensation reaction (2011), J. Biol. Chem., 286, 10930-10938 .
[Goblirsch 2016] Goblirsch, B.; Jensen, M.; Mohamed, F.; Wackett, L.; Wilmot, C. Substrate trapping in crystals of the thiolase Olea identifies three channels that enable long chain olefin biosynthesis (2016), J. Biol. Chem., 291, 26698-26706 .